hexestrol diazirine
Mus musculus, Comparative Toxicogenomics Database, MeSH C088350

Hexestrol diazirine results in decreased activity of protein:
- Cftr (PMID 10991979)

Effects on cell and tissue processes:
- [hexestrol diazirine results in decreased activity of CFTR protein] which results in decreased regulation of monoatomic ion transmembrane transporter activity, in Fibroblasts, Cell Line (PMID 10991979)
